Organism: Chlorobium phaeobacteroides (strain DSM 266 / SMG 266 / 2430)

Sub-pathway: D-glycero-alpha-D-manno-heptose 7-phosphate and D-glycero-beta-D-manno-heptose 7-phosphate from sedoheptulose 7-phosphate
Step 1 of 1: Phosphoheptose isomerase, gene gmhA (Cpha266_2549), UniProt A1BJG0, EC 5.3.1.28
  2 D-sedoheptulose 7-phosphate = D-glycero-alpha-D-manno-heptose 7-phosphate + D-glycero-beta-D-manno-heptose 7-phosphate [RHEA:27489]
  Cofactors: Zn(2+)
  Location: Cytoplasm
  Function: Catalyzes the isomerization of sedoheptulose 7-phosphate in D-glycero-D-manno-heptose 7-phosphate.
  Evidence for the pathway: by sequence model

Pathway: D-glycero-D-manno-heptose 7-phosphate biosynthesis (carbohydrate biosynthesis) in Chlorobium phaeobacteroides (strain DSM 266 / SMG 266 / 2430).
